carboxypeptidase U
EC 3.4.17.20
Class: Hydrolases > Acting on peptide bonds (peptidases) > Metallocarboxypeptidases
Also called: arginine carboxypeptidase; carboxypeptidase R; plasma carboxypeptidase B (misleading, since the term carboxypeptidase B is used for other enzymes); thrombin-activatable fibrinolysis inhibitor

## Reaction
  Release of C-terminal Arg and Lys from a polypeptide

## Comment
  Pro-carboxypeptidase U in (human) plasma is activated by thrombin or plasmin during clotting to form the unstable carboxypeptidase U, with activity similar to that of the more stable lysine carboxypeptidase, except that no preference is shown for Lys over Arg. A zinc enzyme, in peptidase family M14 (carboxypeptidase A family)

## Orthologs
  carboxypeptidase B2 (CPB2, K01300): human CPB2

## History
  EC 3.4.17.20 created 1997

## References
  Eaton DL et al. Isolation, molecular cloning, and partial characterization of a novel carboxypeptidase B from human plasma. J Biol Chem 266:21833-8 (1991) PMID:1939207
  Shinohara T et al. Pro-carboxypeptidase R cleaves bradykinin following activation. Int Arch Allergy Immunol 103:400-4 (1994) PMID:8130654
  Wang W et al. Carboxypeptidase U, a plasma carboxypeptidase with high affinity for plasminogen. J Biol Chem 269:15937-44 (1994) PMID:8195249
  Tan AK and Eaton DL. Activation and characterization of procarboxypeptidase B from human plasma. Biochemistry 34:5811-6 (1995) PMID:7727441
  Broze GJ Jr and Higuchi DA. Coagulation-dependent inhibition of fibrinolysis: role of carboxypeptidase-U and the premature lysis of clots from hemophilic plasma. Blood 88:3815-23 (1996) PMID:8916945
